Disease: Xeroderma pigmentosum
Species: Homo sapiens
Database: PhosphoSitePlus disease-associated sites

Proteins with other changes (1):
- RARA (retinoic acid receptor alpha): S77-p mutation of site; PMID 11955452
